4-Ketoanhydrochlortetracycline <=> 4-Aminoanhydrochlortetracycline
KEGG reaction R09199

## Equation
4-Ketoanhydrochlortetracycline <=> 4-Aminoanhydrochlortetracycline

## Substrate-product pairs
  4-Ketoanhydrochlortetracycline / 4-Aminoanhydrochlortetracycline (RC02463)

## Comment
  aminotransferase
